Organism: Danio rerio (Zebrafish) (Brachydanio rerio)

Member: D-glucuronyl C5-epimerase B, gene glceb, UniProt F1QR43, EC 5.1.3.17
  [heparosan-N-sulfate](n) = [heparan-N-sulfate](n) [RHEA:20197] PMID:25568314, PMID:16156897
  Regulation: Inhibited by O-sulfated heparin, which is produced by a downstream step in the heparin biosynthesis pathway.
  Location: Golgi apparatus membrane; Single-pass type II membrane protein
  Evidence for the pathway: curator inference (PMID:16156897, PMID:25568314)

Pathway: heparan sulfate biosynthesis (glycan metabolism) in Danio rerio (Zebrafish) (Brachydanio rerio).
